Organism: Homo sapiens

Regulation collected from pathway and interaction resources:
MAPKAPK2 (MAP kinase-activated protein kinase 2) inhibits [this gene product] [PhosphoSite, REACH, RLIMS-P, SIGNOR, Sparser, iPTMnet; PMID 26616734, 30804208, 34400346, 29932434]
PLK4 (Serine/threonine-protein kinase PLK4) acts on [this gene product] [PhosphoSite, REACH, Sparser, Wang; PMID 31358734, 30804208, 33777739, 34400346]
ATM (Serine-protein kinase ATM) acts on [this gene product] [SPIKE; PMID 17525332]
CDKL5 (Cyclin-dependent kinase-like 5) acts on [this gene product] [PhosphoSite; PMID 30266825]
MIB1 (E3 ubiquitin-protein ligase MIB1) inhibits [this gene product] [SIGNOR; PMID 24121310]
Phosphorylation at Ser21 by PLK4 [PhosphoSite, REACH; PMID 33777739]
Phosphorylation at Ser35 by CDKL5 [PhosphoSite]
Phosphorylation at Ser47 by MAPKAPK2 [PhosphoSite, REACH, SIGNOR, Sparser; PMID 26616734, 29932434]
Phosphorylation at Ser78 by MAPKAPK2 [PhosphoSite, REACH, RLIMS-P, SIGNOR, Sparser; PMID 26616734, 29932434]; PLK4 [PhosphoSite, REACH, Sparser; PMID 30804208, 34400346]
Phosphorylation at Thr205 by PLK4 [PhosphoSite, REACH; PMID 33777739]
Binding partners, no direction known: CEP290 [HINT, IntAct, Wang; PMID 24816561, 26638075]; OFD1 [HINT, Wang; PMID 26496610, 26638075]; PCM1 [HINT, IntAct, Wang; PMID 24121310, 26297806, 26638075, 35271311]

Intercellular roles and location: intracellular

Target: CEP131
Identifier: Q9UPN4
Protein name: Centrosomal protein of 131 kDa